MNXR169594: tRNA(Ala)(adenine(37)) deaminase

Reaction: adenosine(37) in tRNA(Ala) + H2O = inosine(37) in tRNA(Ala) + NH4(+)
Not balanced or not checked.
Compounds:
- adenosine(37) in tRNA(Ala) (MNXM1090578; rheaG:12855)
- H2O (WATER; mnx:WATER), H2O, charge 0, SMILES [H]O[H]
- inosine(37) in tRNA(Ala) (MNXM1090579; rheaG:12856)
- NH4(+) (MNXM729302; chebi:28938), H4N, charge 1, SMILES [H][N+]([H])([H])[H]
EC numbers: 3.5.4.34 (tRNA(Ala)(adenine(37)) deaminase)

The same reaction in each source database:
- Rhea 50968: adenosine(37) in tRNA(Ala) + H2O + H(+) = inosine(37) in tRNA(Ala) + NH4(+)
